Organism: Homo sapiens

Ligands in cell-cell communication lists:
WNT1 (Proto-oncogene Wnt-1): listed by CellPhoneDB v5; Signaling by WNT; ligand-receptor; PMID 24532711
WNT11 (Protein Wnt-11): listed by CellPhoneDB v5; Signaling by WNT; ligand-receptor; PMID 24532711
WNT16 (Protein Wnt-16): listed by CellPhoneDB v5; Signaling by WNT; ligand-receptor; PMID 24532711
WNT2 (Protein Wnt-2): listed by CellPhoneDB v5; Signaling by WNT; ligand-receptor; PMID 24032637
WNT2B (Protein Wnt-2b): listed by CellPhoneDB v5; Signaling by WNT; ligand-receptor; PMID 24532711
WNT3 (Proto-oncogene Wnt-3): listed by CellPhoneDB v5; Signaling by WNT; ligand-receptor; PMID 24532711
WNT3A (Protein Wnt-3a): listed by CellPhoneDB v5; Signaling by WNT; ligand-receptor; PMID 24532711
WNT4 (Protein Wnt-4): listed by CellPhoneDB v5; Signaling by WNT; ligand-receptor; PMID 24532711
WNT5A (Protein Wnt-5a): listed by CellPhoneDB v5; Signaling by WNT; ligand-receptor; PMID 24032637
WNT5B (Protein Wnt-5b): listed by CellPhoneDB v5; Signaling by WNT; ligand-receptor; PMID 24532711
WNT6 (Protein Wnt-6): listed by CellPhoneDB v5; Signaling by WNT; ligand-receptor; PMID 24532711
WNT7A (Protein Wnt-7a): listed by CellPhoneDB v5; Signaling by WNT; ligand-receptor; PMID 24532711
WNT7B (Protein Wnt-7b): listed by CellPhoneDB v5; Signaling by WNT; ligand-receptor; PMID 24532711
WNT8A (Protein Wnt-8a): listed by CellPhoneDB v5; Signaling by WNT; ligand-receptor; PMID 24532711
WNT8B (Protein Wnt-8b): listed by CellPhoneDB v5; Signaling by WNT; ligand-receptor; PMID 24532711
WNT9A (Protein Wnt-9a): listed by CellPhoneDB v5; Signaling by WNT; ligand-receptor; PMID 24532711
WNT9B (Protein Wnt-9b): listed by CellPhoneDB v5; Signaling by WNT; ligand-receptor; PMID 24532711

Receptor: LRP5+FZD3